Relations between molecules in a Homo sapiens pathway from PathBank.
The pairs below are inferred automatically from reactions and complexes. Any citations are for those, not for the pair itself.

prednisone is consumed under control of CYP3A4.
prednisone is used to produce prednisolone.
CYP3A4 controls production of prednisolone.

Genes (1): CYP3A4
Small molecules (2): prednisolone; prednisone

Pathway: Prednisone Action Pathway